benzoyl L-arginine methyl ester
Homo sapiens, Comparative Toxicogenomics Database, MeSH C012208

Effects on cell and tissue processes:
- [Cadmium affects cellular metabolic process] which affects the abundance of benzoyl L-arginine methyl ester, in Granulosa Cells, Cell Line, Tumor (PMID 38290317)
